A KEGG ortholog group

## Pathways
* MAPK signaling pathway (map04010)
* Calcium signaling pathway (map04020)
* cGMP-PKG signaling pathway (map04022)
* cAMP signaling pathway (map04024)
* Cardiac muscle contraction (map04260)
* Adrenergic signaling in cardiomyocytes (map04261)
* Vascular smooth muscle contraction (map04270)
* Circadian entrainment (map04713)
* Long-term potentiation (map04720)
* Retrograde endocannabinoid signaling (map04723)
* Glutamatergic synapse (map04724)
* Cholinergic synapse (map04725)
* Serotonergic synapse (map04726)
* GABAergic synapse (map04727)
* Dopaminergic synapse (map04728)
* Taste transduction (map04742)
* map04900 (map04900)
* Insulin secretion (map04911)
* GnRH signaling pathway (map04912)
* Oxytocin signaling pathway (map04921)
* Renin secretion (map04924)
* Aldosterone synthesis and secretion (map04925)
* Cortisol synthesis and secretion (map04927)
* GnRH secretion (map04929)
* Type II diabetes mellitus (map04930)
* Cushing syndrome (map04934)
* Growth hormone synthesis, secretion and action (map04935)
* Alzheimer disease (map05010)
* Prion disease (map05020)
* Pathways of neurodegeneration - multiple diseases (map05022)
* Amphetamine addiction (map05031)
* Chemical carcinogenesis - receptor activation (map05207)
* Hypertrophic cardiomyopathy (map05410)
* Arrhythmogenic right ventricular cardiomyopathy (map05412)
* Dilated cardiomyopathy (map05414)

## Diseases
* Long QT syndrome (H00720)
* Brugada syndrome (H00728)
* Neurodevelopmental disorder with hypotonia, language delay, and skeletal defects with or without seizures (H02856)

## Functional classification
* KEGG Orthology (KO) > Brite Hierarchies > Protein families: signaling and cellular processes > Ion channels
* Ion channels > Voltage-gated cation channels > Calcium channel, voltage-gated (Cav)

The ortholog described above: voltage-dependent calcium channel L type alpha-1C
KEGG ortholog K04850
Symbol: CACNA1C, CAV1.2

## Genes in model organisms
* Homo sapiens (human): CACNA1C
* Mus musculus (house mouse): Cacna1c
* Rattus norvegicus (rat): Cacna1c
* Danio rerio (zebrafish): cacna1c

## Cross-references
* GO: 0005245
* TC: 1.A.1.11.4 1.A.1.11.6

## References
* Tiwari S et al. Atherosclerosis-related molecular alteration of the human CaV1.2 calcium channel alpha1C subunit. Proc Natl Acad Sci U S A 103:17024-9 (2006) doi:10.1073/pnas.0606539103
* Soldatov NM. Molecular diversity of L-type Ca2+ channel transcripts in human fibroblasts. Proc Natl Acad Sci U S A 89:4628-32 (1992) PMID:1316612
